EC 1.1.1.315: 11-cis-retinol dehydrogenase (BRENDA) (part 1 of 2)
Reaction: 11-cis-retinol-[retinal-binding-protein] + NAD+ = 11-cis-retinal-[retinol-binding-protein] + NADH + H+
Class: Oxidoreductases > Acting on the CH-OH group of donors > With NAD+ or NADP+ as acceptor
Synonyms: 11-cis RD, 11-cis-RDH, 11-cis-retinol dehydrogenase, 11-cis-Ro-DH, atRDH, cis-retinol/3alpha-hydroxysterol short-chain dehydrogenase, CRAD, CRAD2, cRDH, EC 5.2.1.3, RDH10, RDH5, retinol dehydrogenase 10
KEGG pathways: Retinol metabolism
MetaCyc pathways: retinol biosynthesis; the visual cycle I (vertebrates)

Protein:
- Bos taurus, Homo sapiens, Mus musculus [Mata 1998, Tsigelny 1996, Chen 2001, Huang 2001, Parker 2010, Sahu 2015, Xue 2017]
- RDH10 (Q8HZT6); Bos taurus [Wu 2002, Farjo 2009]
- RDH10 (Q8IZV5); Homo sapiens [Takahashi 2009, Picozzi 2003, Wu 2002, Farjo 2009]
- RDH10 (Q8IZV5) (isoform Rdh10); Homo sapiens [Belyaeva 2008]
- Rdh10 (Q8VCH7); Mus musculus [Wu 2002, Sahu 2015]
- Rdh16 (O54909); Mus musculus [Chai 1997]
- RDH5 (Q27979); Bos taurus [Simon 1999]
- RDH5 (Q27979) (sequence similarities to short chain alcohol dehydrogenases); Bos taurus [Simon 1995]
- RDH5 (Q92781); Homo sapiens [Wang 1999, Liden 2001, Wu 2003, Gonzalez-Fernandez 1999, Yamamoto 1999]
- Rdh7 (O88451); Mus musculus [Su 1998]

Natural substrates and products:
- cRDH does not react with endogenous all-trans-retinal bound to retinal G protein-coupled receptor RGR but reacts specifically with 11-cis-retinal that is generated by photoisomerization after irradiation of RGR. The reduction of 11-cis-retinal to 11-cis-retinol by cRDH enhances the net photoisomerization of all-trans-retinal bound to RGR; Bos taurus [Chen 2001]
- dual physiological role of isoform RDH10: in the biosynthesis of 11-cis-retinaldehyde for vision and in the biosynthesis of all-trans-retinoic acid for differentiation and development; Homo sapiens [Belyaeva 2008]
- 11-cis-retinol + NAD+ -> 11-cis-retinal + NADH (Rdh5 catalyses 9-cis-retinol metabolism equally efficiently as 11-cis-retinol metabolism. Substrate specificity and expression locus of Rdh5 suggest that it could serve as both an 11-cis-retinol dehydrogenase in the RPE and a 9-cis-retinol dehydrogenase and/or an androgen dehydrogenase outside of the retinal pigment epithelium); Homo sapiens [Wang 1999]
- 11-cis-retinol + NAD+ -> 11-cis-retinal + NADH + H+ (RDH10 can utilize both NAD+ and NADP+ as cofactors for 11-cis-retinol dehydrogenase activity. NAD+ cofactor confers more robust activity. RDH10 may function in the RPE retinoid visual cycle as an 11-cis-retinol dehydrogenase, and thereby partially compensate for the loss of RDH5 function in human patients with fundus albipunctatus); Homo sapiens [Farjo 2009]
- 11-cis-retinol + NADP+ -> 11-cis-retinal + NADPH + H+ (RDH10 can utilize both NAD+ and NADP+ as cofactors for 11-cis-retinol dehydrogenase activity. NAD+ cofactor confers more robust activity. RDH10 may function in the RPE retinoid visual cycle as an 11-cis-retinol dehydrogenase, and thereby partially compensate for the loss of RDH5 function in human patients with fundus albipunctatus); Homo sapiens [Farjo 2009]
- 11-cis-retinol-[cellular retinaldehyde binding protein] + NAD+ -> 11-cis-retinal-[cellular retinaldehyde binding protein] + NADH + H+; Bos taurus [Chen 2001]
- 11-cis-retinol-[cellular retinaldehyde binding protein] + NADP+ -> 11-cis-retinal-[cellular retinaldehyde binding protein] + NADPH + H+; Bos taurus [Chen 2001]
- 11-cis-retinol-[retinal-binding-protein] + NAD+ -> 11-cis-retinal-[retinol-binding-protein] + NADH + H+; Mus musculus [Parker 2010]
- 9-cis-retinol + NAD+ -> 9-cis-retinal + NADH (Rdh5 catalyses 9-cis-retinol metabolism equally efficiently as 11-cis-retinol metabolism); Homo sapiens [Wang 1999]
- 9-cis-retinol + NAD+ -> 9-cis-retinal + NADH + H+ (the multifunctional cis-retinol/3alpha-hydroxysterol short-chain dehydrogenase may catalyze the first step in an enzymatic pathway from 9-cis-retinol to generate the retinoid X receptor ligand 9-cis-retinoic acid and/or may regenerate dihydrotestosterone from its catabolite 5alpha-androstan-3alpha,17beta-diol); Mus musculus [Chai 1997]

Substrates and products:
- RDH10 does not oxidize 11-cis retinol, 9-cis retinol, or 13-cis retinol into the respective retinal (pH 7.6, in the presence of NAD or NADP+), indicating the substrate specificity of RDH10; Homo sapiens, Mus musculus, Bos taurus [Wu 2002]
- Rdh5 catalyses 9-cis-retinol metabolism equally efficiently as 11-cis-retinol metabolism and recognizes 5alpha-androstan-3alpha,17beta-diol and androsterone as substrates, i.e. 3alpha-hydroxysteroid dehydrogenase activity, but not testosterone, dihydrotestosterone, oestradiol and corticosterone; Homo sapiens [Wang 1999]
- enzyme additionally exhibits an oxidative 3alpha-hydroxysteroid dehydrogenase activity that can convert 5alpha-androstane-3alpha,17beta-diol (3-diol) into dihydrotestosterone. 11-cis-RoDH could be involved in a non-classical pathway of androgen formation and might play a role in the modulation of the androgenic response in some peripheral tissues; Homo sapiens [Huang 2001]
- enzyme does not recognizes retinol bound to cellular retinol-binding protein type I as a substrate and functions exclusively in the oxidative reaction in cells; Homo sapiens [Belyaeva 2008]
- no significant activity with all-trans-retinol. Rdh5 recognizes 5alpha-androstan-3alpha,17beta-diol (3alpha-adiol) and androsterone as substrates; Homo sapiens [Wang 1999]
- 11-cis-retinal-[cellular retinaldehyde binding protein] + NADH + H+ <=> 11-cis-retinol-[cellular retinaldehyde binding protein] + NAD+ (in presence of excess NADH, wild-type catalyzes the reduction of 11-cis-retinal); Homo sapiens [Yamamoto 1999]
- 11-cis-retinol + NAD+ -> 11-cis-retinal + NADH; Homo sapiens [Wang 1999]
- 11-cis-retinol + NAD+ -> 11-cis-retinal + NADH + H+; Bos taurus, Homo sapiens [Simon 1995, Sahu 2015]
- 11-cis-retinol + NAD+ -> 11-cis-retinal + NADH + H+ (RDH10 can utilize both NAD+ and NADP+ as cofactors for 11-cis-retinol dehydrogenase activity. NAD+ cofactor confers more robust activity); Homo sapiens [Farjo 2009]
- 11-cis-retinol + NAD+ -> 11-cis-retinal + NADH + H+ (activity with NAD+ is about 10fold higher than with NADP+); Mus musculus [Su 1998]
- 11-cis-retinol + NAD+ -> 11-cis-retinal + NADH + H+ (little preference between 9-cis-retinol and 11-cis-retinol. Uses NAD+ as its preferred cofactor); Mus musculus [Chai 1997]
- 11-cis-retinol + NAD+ <=> 11-cis-retinal + NADH + H+ (microsomal preparations of RDH10 are not active in presence of NADP+); Homo sapiens [Belyaeva 2008]
- 11-cis-retinol + NADP+ -> 11-cis-retinal + NADPH; Homo sapiens [Belyaeva 2008]
- 11-cis-retinol + NADP+ -> 11-cis-retinal + NADPH + H+ (RDH10 can utilize both NAD+ and NADP+ as cofactors for 11-cis-retinol dehydrogenase activity. NAD+ cofactor confers more robust activity); Homo sapiens [Farjo 2009]
- 11-cis-retinol + NADP+ -> 11-cis-retinal + NADPH + H+ (activity with NAD+ is about 10fold higher than with NADP+); Mus musculus [Su 1998]
- 11-cis-retinol-[cellular retinaldehyde binding protein] + NAD+ -> 11-cis-retinal-[cellular retinaldehyde binding protein] + NADH + H+; Homo sapiens [Wang 1999, Farjo 2009]
- 11-cis-retinol-[cellular retinaldehyde binding protein] + NAD+ -> 11-cis-retinal-[cellular retinaldehyde binding protein] + NADH + H+ (cellular retinaldehyde binding protein CRALBP serves as an 11-cis-retinol acceptor for the enzymatic isomerization of all-trans- to 11-cis-retinol and as a substrate carrier for 11-cis-retinol dehydrogenase RDH5. Altered kinetic parameters are observed for RDH5 oxidation of 11-cis-retinol bound to rCRALBP mutants M222A, M225A, and W244F, supporting impaired substrate carrier function. Data implicate Trp165, Met208, Met222, Met225, and Trp244 as components of the CRALBP ligand binding cavity); Homo sapiens [Wu 2003]
- 11-cis-retinol-[cellular retinaldehyde binding protein] + NAD+ <=> 11-cis-retinal-[cellular retinaldehyde binding protein] + NADH + H+; Homo sapiens [Yamamoto 1999]
- 11-cis-retinol-[cellular retinaldehyde binding protein] + NADP+ -> 11-cis-retinal-[cellular retinaldehyde binding protein] + NADPH + H+; Homo sapiens [Farjo 2009]
- 13-cis-retinol + NAD+ -> 13-cis-retinal + NADH; Homo sapiens [Wang 1999]
- 13-cis-retinol + NAD+ -> 13-cis-retinal + NADH + H+; Mus musculus [Su 1998]
- 9-cis-retinol + NAD+ -> 9-cis-retinal + NADH; Homo sapiens [Wang 1999]
- 9-cis-retinol + NAD+ -> 9-cis-retinal + NADH + H+ (activity with NAD+ is about 8fold higher than with NADP+); Mus musculus [Su 1998]
- 9-cis-retinol + NAD+ -> 9-cis-retinal + NADH + H+ (little preference between 9-cis-retinol and 11-cis-retinol. Uses NAD+ as its preferred cofactor, activity with NADP+ is 4% of the activity with NAD+); Mus musculus [Chai 1997]
- 9-cis-retinol + NAD+ <=> 9-cis-retinal + NADH + H+ (microsomal preparations of RDH10 are not active in presence of NADP+); Homo sapiens [Belyaeva 2008]
- 9-cis-retinol + NADP+ -> 9-cis-retinal + NADPH; Homo sapiens [Belyaeva 2008]
- 9-cis-retinol + NADP+ -> 9-cis-retinal + NADPH + H+; Homo sapiens [Sahu 2015]
- 9-cis-retinol + NADP+ -> 9-cis-retinal + NADPH + H+ (activity with NAD+ is about 8fold higher than with NADP+); Mus musculus [Su 1998]
- all-trans retinol + NAD+ <=> all-trans-retinal + NADH + H+ (no significant difference in the binding constants of NADP+ and NADPH versus NAD+ and NADH); Homo sapiens [Takahashi 2009]
- all-trans retinol + NADP+ <=> all-trans-retinal + NADPH + H+ (no significant difference in the binding constants of NADP+ and NADPH versus NAD+ and NADH); Homo sapiens [Takahashi 2009]
- all-trans-retinal + NADPH + H+ <=> all-tans-retinol + NADP+; Homo sapiens [Belyaeva 2008]
- all-trans-retinol + NAD+ -> all-trans-retinal + NADH + H+; Mus musculus [Su 1998]
- all-trans-retinol + NAD+ <=> all-trans-retinal + NADH + H+ (RDH10 is a more efficient retinol dehydrogenase than a retinaldehyde reductase. Microsomal preparations of RDH10 are not active in presence of NADP+); Homo sapiens [Belyaeva 2008]
- all-trans-retinol + NAD+ <=> all-trans-retinal + NADH + H+ (the addition of NADP+ results in more efficient oxidation of all-trans retinol into all-trans retinal, when compared with the addition of NAD+, suggesting that RDH10 prefers NADP as the cofactor. At assay conditions (pH 5.5 and pH 7.6), and NADH or NADPH is used as the cofactor, only a low level of all-trans retinol is generated by RDH10); Homo sapiens, Mus musculus, Bos taurus [Wu 2002]
- all-trans-retinol + NADP+ -> all-trans-retinal + NADPH + H+; Homo sapiens [Sahu 2015]
- all-trans-retinol + NADP+ <=> all-trans-retinal + NADPH + H+ (the addition of NADP+ results in more efficient oxidation of all-trans retinol into all-trans retinal, when compared with the addition of NAD+, suggesting that RDH10 prefers NADP as the cofactor. At assay conditions (pH 5.5 and pH 7.6), and NADH or NADPH is used as the cofactor, only a low level of all-trans retinol is generated by RDH10); Homo sapiens, Mus musculus, Bos taurus [Wu 2002]
- all-trans-retinol + NADPH <=> all-trans-retinal + NADP+; Homo sapiens [Belyaeva 2008]

Cofactors:
- no cofactor: NADP+; Bos taurus [Simon 1995]
- no detectable activity with NADP+; Homo sapiens, Mus musculus [Sahu 2015]
- NAD+; Homo sapiens, Bos taurus, Mus musculus [Wang 1999, Simon 1995, Parker 2010, Sahu 2015]
- NAD+ (NAD+ is preferred over NADP+); Bos taurus [Chen 2001]
- NAD+ (NAD+ is the preferred cofactor); Mus musculus [Chai 1997]
- NAD+ (RDH10 can utilize both NAD+ and NADP+ as cofactors for 11-cis-retinol dehydrogenase activity. NAD+ cofactor confers more robust activity); Homo sapiens [Farjo 2009]
- NAD+ (activity with NAD+ is about 10fold higher than with NADP+); Mus musculus [Su 1998]
- NAD+ (aspartic acid37 and threonine61 are important in the specificity of 11-cis retinol dehydrogenase for NAD+); Bos taurus [Tsigelny 1996]
- NAD+ (enzyme can use both NAD+ and NADP+); Homo sapiens [Farjo 2009]
- NAD+ (isoform RDH10 is strictly NAD+-dependent); Homo sapiens [Belyaeva 2008]
- NAD+ (microsomal preparations of RDH10 are not active in presence of NADP+); Homo sapiens [Belyaeva 2008]
- NAD+ (no significant difference in the binding constants of NADP+ and NADPH versus NAD+ and NADH); Homo sapiens [Takahashi 2009]
- NAD+ (the addition of NADP+ results in more efficient oxidation of all-trans retinol into all-trans retinal, when compared with the addition of NAD+, suggesting that RDH10 prefers NADP as the cofactor); Mus musculus, Bos taurus [Wu 2002]
- NAD+ (the addition of NADP+ results in more efficient oxidation of all-trans retinol into all-trans retinal, when compared with the addition of NAD+, suggesting that RDH10 prefers NADP+ as the cofactor); Homo sapiens [Wu 2002]
- NADH; Homo sapiens, Mus musculus, Bos taurus [Belyaeva 2008, Wu 2002]
- NADH (no significant difference in the binding constants of NADP+ and NADPH versus NAD+ and NADH); Homo sapiens [Takahashi 2009]
- NADP+ (NAD+ is preferred over NADP+); Bos taurus [Chen 2001]
- NADP+ (RDH10 can utilize both NAD+ and NADP+ as cofactors for 11-cis-retinol dehydrogenase activity. NAD+ cofactor confers more robust activity); Homo sapiens [Farjo 2009]
- NADP+ (activity with NAD+ is about 10fold higher than with NADP+); Mus musculus [Su 1998]
- NADP+ (enzyme can use both NAD+ and NADP+); Homo sapiens [Farjo 2009]
- NADP+ (no significant difference in the binding constants of NADP+ and NADPH versus NAD+ and NADH); Homo sapiens [Takahashi 2009]
- NADP+ (the addition of NADP+ resulted in more efficient oxidation of all-trans retinol into all-trans retinal, when compared with the addition of NAD+, suggesting that RDH10 prefers NADP+ as the cofactor); Homo sapiens [Wu 2002]
- NADP+ (the addition of NADP+ results in more efficient oxidation of all-trans retinol into all-trans retinal, when compared with the addition of NAD+, suggesting that RDH10 prefers NADP as the cofactor); Mus musculus, Bos taurus [Wu 2002]
- NADPH; Homo sapiens, Mus musculus, Bos taurus [Wu 2002]
- NADPH (no significant difference in the binding constants of NADP+ and NADPH versus NAD+ and NADH); Homo sapiens [Takahashi 2009]

Activators (+):
- cellular retinaldehyde-binding protein (RDH10 oxidizes 11-cis-retinol to generate 11-cis-retinaldehyde in vitro in the presence of cellular retinaldehyde-binding protein); Homo sapiens [Farjo 2009]

Inhibitors (-):
- 11-cis-retinol (substrate inhibition above 0.005 mM); Homo sapiens [Belyaeva 2008]
- 4-Methylpyrazole; Mus musculus [Chai 1997]
- 9-cis-retinol (substrate inhibition above 0.001 mM); Homo sapiens [Belyaeva 2008]
- all-trans-retinol (substrate inhibition); Homo sapiens [Belyaeva 2008]

KM:
- cooperative kinetics; Mus musculus [Su 1998]
- the enzyme exhibits cooperative kinetics for 9-cis-retinol with a K0.5 value of 0.0054 mM and a Hill coefficient of 1.7. The enzyme recognized 11-cis-retinol as substrate with a K0.5 value of 0.0076 and a Hill coefficient of 2.8; Mus musculus [Chai 1997]
- 0.00018 mM for all-trans retinol (pH 7.4, 37°, mutynt enzyme S197A); Homo sapiens [Takahashi 2009]
- 0.00069 mM for NADP+ (pH 7.4, 37°C); Homo sapiens [Farjo 2009]
- 0.0011 mM for all-trans retinol (pH 7.4, 37°C, mutant enzyme S197G); Homo sapiens [Takahashi 2009]
- 0.002 mM for NAD+ (pH 7.4, 37°C); Homo sapiens [Farjo 2009]
- 0.0025 mM for 11-cis-retinol-[cellular retinaldehyde binding protein] (wild-type cellular retinaldehyde binding protein, recombinant wild-type RDH5, pH 7.5, temperature not specified in the publication); Homo sapiens [Wu 2003]
- 0.0041 mM for all-trans retinol (pH 7.4, 37°C, wild-type enzyme); Homo sapiens [Takahashi 2009]
- 0.0063 mM for 11-cis-retinol (pH 8, 37°C); Homo sapiens [Wang 1999]
- 0.0063 mM for 11-cis-retinol-[cellular retinaldehyde binding protein] (pH 8.0, 37°C); Homo sapiens [Wang 1999]
- 0.0066 mM for 9-cis-retinol (pH 8, 37°C); Homo sapiens [Wang 1999]
- 0.0067 mM for 11-cis-retinol-[cellular retinaldehyde binding protein] (wild-type, pH not specified in the publication, temperature not specified in the publication); Homo sapiens [Yamamoto 1999]
- 0.015 mM for NADPH (pH 7.4, 37°C, wild-type enzyme); Homo sapiens [Takahashi 2009]
- 0.027 mM for NADP+ (pH 7.4, 37°C, wild-type enzyme); Homo sapiens [Takahashi 2009]
- 0.035 mM for all-trans-retinol; Homo sapiens [Belyaeva 2008]
- 0.035 mM for all-trans-retinol (microsomal preparations of RDH10, cofactor: NAD+); Homo sapiens [Belyaeva 2008]
- 0.036 mM for NAD+ (pH 7.4, 37°C, wild-type enzyme); Homo sapiens [Takahashi 2009]
- 0.04 mM for 9-cis-retinol (microsomal preparations of RDH10); Homo sapiens [Belyaeva 2008]
- 0.06 mM for 11-cis-retinol (microsomal preparations of RDH10); Homo sapiens [Belyaeva 2008]
- 0.1 mM for NAD+; Homo sapiens [Belyaeva 2008]
- 0.1 mM for NAD+ (microsomal preparations of RDH10); Homo sapiens [Belyaeva 2008]
- 0.11 mM for NADH (pH 7.4, 37°C, wild-type enzyme); Homo sapiens [Takahashi 2009]
- 0.4 mM for all-trans-retinal; Homo sapiens [Belyaeva 2008]
- 0.4 mM for all-trans-retinal (microsomal preparations of RDH10); Homo sapiens [Belyaeva 2008]
- 0.57 mM for all-trans retinal (pH 7.4, 37°C, wild-type enzyme); Homo sapiens [Takahashi 2009]
- 6 mM for 9-cis-retinol; Homo sapiens [Belyaeva 2008]

Specific activity:
- specific activity is sevenfold higher in the presence of NAD+ cofactor, 69.44 picomoles/mg membrane protein/min, than in the presence of NADP+ cofactor, 9.66 picomoles/mg membrane protein/min, pH 7.4, 37°C; Homo sapiens [Farjo 2009]
- 124000 µmol/min/mg (substrate all-trans-retinol, pH 7.4, 37°C); Homo sapiens [Sahu 2015]
- 24000 µmol/min/mg (substrate 11-cis-retinol, pH 7.4, 37°C); Homo sapiens [Sahu 2015]
- 8.4 µmol/min/mg (wild-type, pH not specified in the publication, temperature not specified in the publication); Homo sapiens [Yamamoto 1999]
- 81000 µmol/min/mg (substrate 9-cis-retinol, pH 7.4, 37°C); Homo sapiens [Sahu 2015]

Function:
- malfunction (11-cis retinol oxidation occurs at a reduced rate in retinal pigment epithelium membranes from Rdh5-/- mice); Mus musculus [Parker 2010]
- malfunction (RDH10 is not required for the function of the retina visual cycle. Transgenic mice expressing RDH10 ectopically in rod cells show, that rod dark adaptation is unaffected by the expression of RDH10 and transgenic rods were unable to use cis-retinol for pigment regeneration); Mus musculus [Xue 2017]
- metabolism (RDH11, which can can utilize both cis and trans-retinoid substrates, plays a minor but complementary role to RDH5 in the flow of retinoids during dark adaptation); Mus musculus [Parker 2010]
- physiological function (cRDH is involved in the processing of 11-cis-retinal after irradiation of retinal G protein-coupled receptor RGR opsin and plays a role in the visual cycle); Bos taurus [Chen 2001]
- physiological function (cone-specific 11-cis-RDH is likely to be important in regulating access to the retina visual cycle. Retinol dehydrogenase 10, RDH10 (UniProt ID Q8VCH7), is not the dominant retina 11-cis-RDH, it catalyzes the all-transretinol convertion, cf. EC 1.1.1.300); Mus musculus [Xue 2017]
- physiological function (isomerization of 11-cis retinal to all-trans retinal in photoreceptors is the first step in vision. In the retinal pigment epithelium, all-trans retinol is converted to 11-cis retinol, and in the final enzymatic step, 11-cis-retinol is oxidized to 11-cis retinal, catalyzed by the enzyme RDH5. RDH5 does play a significant role in 11-cis retinol oxidation in the retinal pigment epithelium); Mus musculus [Parker 2010]
- physiological function (mice with a conditional knock-out of isoform Rdh10 in retinal pigmented epithelium cells display delayed 11-cis-retinal regeneration and dark adaption after bright light illumination. Retinal function after light exposure is also delayed in Rdh10 KO mice as compared with controls. Double deletion of isoforms Rdh5 and Rdh10 in mice causes elevated 11/13-cis-retinyl ester content also seen in Rdh5-/- Rdh11-/- mice as compared with Rdh5-/- mice. Normal retinal morphology is observed in 6-month-old Rdh10 KO and Rdh5 and Rdh10 KO mice); Mus musculus [Sahu 2015]
- physiological function (reconstitution of the visual cycle in HEK-293A cells by co-expressing RDH10, cellular retinaldehyde-binding protein CRALBP, RPE-specific 65-kDa protein RPE65 and lecithin retinol acyltransferase LRAT leads to generation of 11-cis-retinol from all-trans-retinal); Homo sapiens [Farjo 2009]

Localisation:
- endoplasmic reticulum (pronounced 11-cis-retinol dehydrogenase activity is associated with both endoplasmic reticulum- and plasma membrane-enriched membrane fractions. In contrast, 11-cis-retinyl ester hydrolase activity is mostly recovered in plasma membrane-enriched fractions, while lecithin retinol acyl transferase LRAT activity is found only in endoplasmic reticulum-enriched membranes); Bos taurus [Mata 1998]
- endoplasmic reticulum (the majority of 11-cis retinol dehydrogenase is associated with the smooth ER in retinal pigment epithelial cells. The enzyme is an integral membrane protein, anchored to membranes by two hydrophobic peptide segments. The catalytic domain of the enzyme is confined to a lumenal compartment and is not present on the cytosolic aspect of membranes); Bos taurus [Simon 1999]
- endoplasmic reticulum (wild-type. All tested RDH5 mutants, including A294P, show an abnormal perinuclear localization in transfected cells and induce a redistribution of the ER marker calnexin); Homo sapiens [Liden 2001]
- membrane; Homo sapiens [Takahashi 2009]
- membrane (associated to membrane, and ssequence displays several potential membrane-spanning segments); Bos taurus [Simon 1995]
- membrane (pronounced 11-cis-retinol dehydrogenase activity is associated with both endoplasmic reticulum- and plasma membrane-enriched membrane fractions. In contrast, 11-cis-retinyl ester hydrolase activity is mostly recovered in plasma membrane-enriched fractions, while lecithin retinol acyl transferase LRAT activity is found only in endoplasmic reticulum-enriched membranes); Bos taurus [Mata 1998]
- microsome; Homo sapiens, Mus musculus, Bos taurus [Wu 2002, Chen 2001]
- plasma membrane (pronounced 11-cis-retinol dehydrogenase activity is associated with both endoplasmic reticulum- and plasma membrane-enriched membrane fractions. In contrast, 11-cis-retinyl ester hydrolase activity is mostly recovered in plasma membrane-enriched fractions, while lecithin retinol acyl transferase LRAT activity is found only in endoplasmic reticulum-enriched membranes); Bos taurus [Mata 1998]

Source tissue:
- mRNA expression is widespread in extra-ocular tissues with human liver and mammary gland showing the most intense signals; Homo sapiens [Wang 1999]
- no expression in H-460 cells (non-small-cell lung cancer). Very low level of expression is detected in cell lines SKMES (squamous lung cancer) and SCLC (small-cell lung carcinoma); Homo sapiens [Picozzi 2003]
- A-549 cell; Homo sapiens [Picozzi 2003]
- adrenal gland (17% mRNA expression of Rdh5 compared to liver); Homo sapiens [Wang 1999]
- amygdala (5% mRNA expression of Rdh5 compared to liver); Homo sapiens [Wang 1999]
- aorta (26% mRNA expression of Rdh5 compared to liver); Homo sapiens [Wang 1999]
- bladder (29% mRNA expression of Rdh5 compared to liver); Homo sapiens [Wang 1999]
- bone marrow (11% mRNA expression of Rdh5 compared to liver); Homo sapiens [Wang 1999]
- brain (8% mRNA expression of Rdh5 compared to liver); Homo sapiens [Wang 1999]
- brain (low activity); Bos taurus [Wu 2002]
- caudate nucleus (9% mRNA expression of Rdh5 compared to liver); Homo sapiens [Wang 1999]
- caudate putamen (9% mRNA expression of Rdh5 compared to liver); Homo sapiens [Wang 1999]
- cerebellum (6% mRNA expression of Rdh5 compared to liver); Homo sapiens [Wang 1999]
- cerebral cortex (5% mRNA expression of Rdh5 compared to liver); Homo sapiens [Wang 1999]
- colon (45% mRNA expression of Rdh5 compared to liver); Homo sapiens [Wang 1999]
- colon (45% of the expression in liver); Homo sapiens [Wang 1999]
- eye; Mus musculus [Parker 2010, Xue 2017]
- fetus (fetal brain (5% mRNA expression of Rdh5 compared to adult liver), fetal heart (6% mRNA expression of Rdh5 compared to adultliver), fetal kidney (17% mRNA expression of Rdh5 compared to adult liver), fetal liver (20% mRNA expression of Rdh5 compared to adult liver), fetal spleen (5% mRNA expression of Rdh5 compared to adult liver), fetal thymus (7% mRNA expression of Rdh5 compared to adult liver), fetal lung (14% mRNA expression of Rdh5 compared to liver)); Homo sapiens [Wang 1999]
- frontal lobe (3% mRNA expression of Rdh5 compared to liver); Homo sapiens [Wang 1999]
- heart (26% mRNA expression of Rdh5 compared to liver); Homo sapiens [Wang 1999]
- heart (low mRNA expression); Mus musculus [Chai 1997]
- heart (the 3 kb isoform is the most abundant one); Homo sapiens [Picozzi 2003]
- hippocampus (7% mRNA expression of Rdh5 compared to liver); Homo sapiens [Wang 1999]
- kidney (37% mRNA expression of Rdh5 compared to liver); Homo sapiens [Wang 1999]
- kidney (low activity); Bos taurus [Wu 2002]
- kidney (mRNA is expressed intensely); Mus musculus [Chai 1997]
- kidney (strong expression, the 3 kb isoform is the most abundant one); Homo sapiens [Picozzi 2003]
- leukocyte (9% mRNA expression of Rdh5 compared to liver); Homo sapiens [Wang 1999]
- liver (high mRNA expression of Rdh5); Homo sapiens [Wang 1999]
- liver (highest expression among extra-ocular tissues tested); Homo sapiens [Wang 1999]
- liver (intense expression of CRAD2 mRNA); Mus musculus [Su 1998]
- liver (low activity); Bos taurus [Wu 2002]
- liver (mRNA is expressed intensely); Mus musculus [Chai 1997]
- liver (strong expression, the 3 kb isoform is the most abundant one); Homo sapiens [Picozzi 2003]
- lung (10% mRNA expression of Rdh5 compared to liver); Homo sapiens [Wang 1999]
- lung (a weak but detectable signal is present in normal lung, the 3 kb isoform is the most abundant one); Homo sapiens [Picozzi 2003]
- lung (expression of CRAD2 mRNA is 3% of that in liver); Mus musculus [Su 1998]
- lung (low activity); Bos taurus [Wu 2002]
- lymph node (21% mRNA expression of Rdh5 compared to liver); Homo sapiens [Wang 1999]
- mammary gland (97% mRNA expression of Rdh5 compared to liver); Homo sapiens [Wang 1999]
- mammary gland (97% of the expression in liver); Homo sapiens [Wang 1999]
- medulla oblongata (7% mRNA expression of Rdh5 compared to liver); Homo sapiens [Wang 1999]
- occipital lobe (8% mRNA expression of Rdh5 compared to liver); Homo sapiens [Wang 1999]
- ovary (25% mRNA expression of Rdh5 compared to liver); Homo sapiens [Wang 1999]
- pancreas (28% mRNA expression of Rdh5 compared to liver); Homo sapiens [Wang 1999]
- pancreas (low activity); Bos taurus [Wu 2002]
- pituitary gland (20% mRNA expression of Rdh5 compared to liver); Homo sapiens [Wang 1999]
- placenta (9% mRNA expression of Rdh5 compared to liver); Homo sapiens [Wang 1999]
- placenta (strong expression, the 3 kb isoform is the most abundant one); Homo sapiens [Picozzi 2003]
- prostate gland (21% mRNA expression of Rdh5 compared to liver); Homo sapiens [Wang 1999]
- retina; Bos taurus, Mus musculus [Chen 2001, Xue 2017]
- retina (pigment epithelium and sclera, low mRNA expression); Mus musculus [Chai 1997]
- retinal pigment epithelial cell; Bos taurus [Simon 1999]
- retinal pigment epithelial cell (RDH10 colocalizes with retinal pigment protein RPE65 and with cellular retinaldehyde-binding protein CRALBP in vivo); Bos taurus [Farjo 2009]
- retinal pigment epithelium; Bos taurus, Homo sapiens, Mus musculus [Mata 1998, Wu 2002, Chen 2001, Parker 2010]
- retinal pigment epithelium (high activity); Bos taurus [Wu 2002]
- retinal pigment epithelium (specific expression); Bos taurus [Simon 1995]
- salivary gland (10% mRNA expression of Rdh5 compared to liver); Homo sapiens [Wang 1999]
- skeletal muscle (5% mRNA expression of Rdh5 compared to liver); Homo sapiens [Wang 1999]
- skeletal muscle (low activity); Bos taurus [Wu 2002]
- skeletal muscle (the 3 kb isoform is the most abundant one); Homo sapiens [Picozzi 2003]
- small intestine (39% mRNA expression of Rdh5 compared to liver); Homo sapiens [Wang 1999]
- small intestine (low mRNA expression); Mus musculus [Chai 1997]
- small intestine (the 3 kb isoform is the most abundant one); Homo sapiens [Picozzi 2003]
- spinal cord (24% mRNA expression of Rdh5 compared to liver); Homo sapiens [Wang 1999]
- spleen (28% mRNA expression of Rdh5 compared to liver); Homo sapiens [Wang 1999]
- stomach (21% mRNA expression of Rdh5 compared to liver); Homo sapiens [Wang 1999]
- substantia nigra (11% mRNA expression of Rdh5 compared to liver); Homo sapiens [Wang 1999]
- subthalamic nucleus (9% mRNA expression of Rdh5 compared to liver); Homo sapiens [Wang 1999]
- temporal lobe (6% mRNA expression of Rdh5 compared to liver); Homo sapiens [Wang 1999]
- testis (22% mRNA expression of Rdh5 compared to liver); Homo sapiens [Wang 1999]
- thalamus (7% mRNA expression of Rdh5 compared to liver); Homo sapiens [Wang 1999]
- thymus (43% mRNA expression of Rdh5 compared to liver); Homo sapiens [Wang 1999]
- thymus (43% of the expression in liver); Homo sapiens [Wang 1999]
- thyroid gland (9% mRNA expression of Rdh5 compared to liver); Homo sapiens [Wang 1999]
- trachea (17% mRNA expression of Rdh5 compared to liver); Homo sapiens [Wang 1999]
- uterus (25% mRNA expression of Rdh5 compared to liver); Homo sapiens [Wang 1999]
- vermiform appendix (24% mRNA expression of Rdh5 compared to liver); Homo sapiens [Wang 1999]

References:
[Mata 1998] Mata, N.L.; Tsin, A.T.C. Distribution of 11-cis LRAT, 11-cis RD and 11-cis REH in bovine retinal pigment epithelium membranes (1998), Biochim. Biophys. Acta, 1394, 16-22.
[Belyaeva 2008] Belyaeva, O.V.; Johnson, M.P.; Kedishvili, N.Y. Kinetic analysis of human enzyme RDH10 defines the characteristics of a physiologically relevant retinol dehydrogenase (2008), J. Biol. Chem., 283, 20299-20308.
[Wang 1999] Wang, J.; Chai, X.; Eriksson, U.; Napoli, J.L. Activity of human 11-cis-retinol dehydrogenase (Rdh5) with steroids and retinoids and expression of its mRNA in extra-ocular human tissue. (1999), Biochem. J., 338, 23-27.
[Takahashi 2009] Takahashi, Y.; Moiseyev, G.; Farjo, K.; Ma, J.X. Characterization of key residues and membrane association domains in retinol dehydrogenase 10 (2009), Biochem. J., 419, 113-122.
[Picozzi 2003] Picozzi, P.; Marozzi, A.; Fornasari, D.; Benfante, R.; Barisani, D.; Meneveri, R.; Ginelli, E. Genomic organization and transcription of the human retinol dehydrogenase 10 (RDH10) gene (2003), FEBS Lett., 554, 59-66.
[Wu 2002] Wu, B.X.; Chen, Y.; Chen, Y.; Fan, J.; Rohrer, B.; Crouch, R.K.; Ma, J.X. Cloning and characterization of a novel all-trans retinol short-chain dehydrogenase/reductase from the RPE (2002), Invest. Ophthalmol. Vis. Sci., 43, 3365-3372.
[Farjo 2009] Farjo, K.M.; Moiseyev, G.; Takahashi, Y.; Crouch, R.K.; Ma, J.X. RDH10 has 11-cis-retinol dehydrogenase activity and interacts with visual cycle proteins. (2009), Invest. Ophthalmol. Vis. Sci., 50, 5089-5097.
[Chai 1997] Chai, X.; Zhai, Y.; Napoli, J.L. cDNA cloning and characterization of a cis-retinol/3alpha-hydroxysterol short-chain dehydrogenase (1997), J. Biol. Chem., 272, 33125-33131.
[Su 1998] Su, J.; Chai, X.; Kahn, B.; Napoli, J.L. cDNA cloning, tissue distribution, and substrate characteristics of a cis-Retinol/3alpha-hydroxysterol short-chain dehydrogenase isozyme. (1998), J. Biol. Chem., 273, 17910-17916.
[Tsigelny 1996] Tsigelny, I.; Baker, M.E. Structures important in NAD(P)(H) specificity for mammalian retinol and 11-cis-retinol dehydrogenases (1996), Biochem. Biophys. Res. Commun., 226, 118-127.
[Simon 1995] Simon, A.; Hellman, U.; Wernstedt, C.; Eriksson, U. The retinal pigment epithelial-specific 11-cis retinol dehydrogenase belongs to the family of short chain alcohol dehydrogenases (1995), J. Biol. Chem., 270, 1107-1112.
[Chen 2001] Chen, P.; Lee, T.D.; Fong, H.K. Interaction of 11-cis-retinol dehydrogenase with the chromophore of retinal G protein-coupled receptor opsin (2001), J. Biol. Chem., 276, 21098-21104.
[Liden 2001] Liden, M.; Romert, A.; Tryggvason, K.; Persson, B.; Eriksson, U. Biochemical defects in 11-cis-retinol dehydrogenase mutants associated with fundus albipunctatus (2001), J. Biol. Chem., 276, 49251-49257.
[Wu 2003] Wu, Z.; Yang, Y.; Shaw, N.; Bhattacharya, S.; Yan, L.; West, K.; Roth, K.; Noy, N.; Qin, J.; Crabb, J.W. Mapping the ligand binding pocket in the cellular retinaldehyde binding protein (2003), J. Biol. Chem., 278, 12390-12396.
[Simon 1999] Simon, A.; Romert, A.; Gustafson, A.; McCaffery, J.; Eriksson, U. Intracellular localization and membrane topology of 11-cis retinol dehydrogenase in the retinal pigment epithelium suggest a compartmentalized synthesis of 11-cis retinaldehyde (1999), J. Cell Sci., 112, 549-558.
[Huang 2001] Huang, X.F.; Luu-The, V. Modulation of the androgenic response by recombinant human 11-cis retinol dehydrogenase (2001), J. Steroid Biochem. Mol. Biol., 77, 129-133.
[Gonzalez-Fernandez 1999] Gonzalez-Fernandez, F.; Kurz, D.; Bao, Y.; Newman, S.; Conway, B.; Young, J.; Han, D.; Khani, S. 11-cis Retinol dehydrogenase mutations as a major cause of the congenital night-blindness disorder known as fundus albipunctatus (1999), Mol. Vis., 5, XI-XII.
[Yamamoto 1999] Yamamoto, H.; Simon, A.; Eriksson, U.; Harris, E.; Berson, E.L.; Dryja, T.P. Mutations in the gene encoding 11-cis retinol dehydrogenase cause delayed dark adaptation and fundus albipunctatus (1999), Nat. Genet., 22, 188-191.
[Parker 2010] Parker, R.O.; Crouch, R.K. Retinol dehydrogenases (RDHs) in the visual cycle (2010), Exp. Eye Res., 91, 788-792.
[Sahu 2015] Sahu, B.; Sun, W.; Perusek, L.; Parmar, V.; Le, Y.Z.; Griswold, M.D.; Palczewski, K.; Maeda, A. Conditional ablation of retinol dehydrogenase 10 in the retinal pigmented epithelium causes delayed dark adaption in mice (2015), J. Biol. Chem., 290, 27239-27247.
[Xue 2017] Xue, Y.; Sato, S.; Razafsky, D.; Sahu, B.; Shen, S.Q.; Potter, C.; Sandell, L.L.; Corbo, J.C.; Palczewski, K.; Maeda, A.; Hodzic, D.; Kefalov, V.J. The role of retinol dehydrogenase 10 in the cone visual cycle (2017), Sci. Rep., 7, 2390 .